Reaction: beta-D-fructose-1,6-bisphosphate D-glyceraldehyde-3-phosphate-lyase (glycerone-phosphate-forming)
KEGG reaction R01070

## Equation
beta-D-Fructose 1,6-bisphosphate <=> Glycerone phosphate + D-Glyceraldehyde 3-phosphate

## Compounds
Glycerone phosphate (C00111, C3H7O6P)
D-Glyceraldehyde 3-phosphate (C00118, C3H7O6P)
beta-D-Fructose 1,6-bisphosphate (C05378, C6H14O12P2)

## Substrate-product pairs
Glycerone phosphate / beta-D-Fructose 1,6-bisphosphate (RC00438)
D-Glyceraldehyde 3-phosphate / beta-D-Fructose 1,6-bisphosphate (RC00439)

## Modules
Glycolysis (Embden-Meyerhof pathway), glucose => pyruvate (M00001)
Gluconeogenesis, oxaloacetate => fructose-6P (M00003)

## Enzymes
fructose-bisphosphate aldolase (EC 4.1.2.13)

## Orthologs
fructose 1,6-bisphosphate aldolase/phosphatase (fbp, K01622)
fructose-bisphosphate aldolase, class I (ALDO, K01623): human ALDOA, ALDOB, ALDOC; Arabidopsis PDE345, FBA1, FBA6, FBA8, FBA7, FBA5, FBA2, FBA4
fructose-bisphosphate aldolase, class II (FBA, fbaA, K01624): budding yeast FBA1; E. coli fbaA
fructose-bisphosphate aldolase, class I (fbaB, K11645): E. coli fbaB
fructose-bisphosphate aldolase / 6-deoxy-5-ketofructose 1-phosphate synthase (K16305)
fructose-bisphosphate aldolase / 2-amino-3,7-dideoxy-D-threo-hept-6-ulosonate synthase (K16306)
